Organisms with evidence: Escherichia coli str. K-12 substr. MG1655, Sphingomonas sp. SKA58
Source: MetaCyc
The source copy stores no step order; order and directions below are inferred from shared metabolites.

Reaction steps:
1. α-L-fucopyranose <=> β-L-fucopyranose (EC 5.1.3.29; spontaneous)
   enzyme: L-fucose mutarotase [Escherichia coli], encoded by fucU (b2804); located in cytosol
2. β-L-fucopyranose + NADP+ => L-fucono-1,5-lactone + NADPH + H+ (EC 1.1.1.ey)
   enzyme: L-fucose dehydrogenase, gene not recorded
3. L-fucono-1,5-lactone => L-fucono-1,4-lactone (spontaneous)
4. L-fucono-1,4-lactone + H2O => L-fuconate + H+ (EC 3.1.1.am)
   enzyme: L-fucono-1,4-lactonase, gene not recorded
5. L-fucono-1,5-lactone + H2O => L-fuconate + H+ (EC 3.1.1.am)
   enzyme: L-fucono-1,5-lactonase, gene not recorded
   follows step 2
6. L-fuconate => 2-dehydro-3-deoxy-L-fuconate + H2O (EC 4.2.1.68)
   enzyme: L-fuconate dehydratase, gene not recorded
   follows step 4
7. 2-dehydro-3-deoxy-L-fuconate + NAD+ => 2,4-didehydro-3-deoxy-L-rhamnonate + NADH + H+ (EC 1.1.1.ex)
   enzyme: 2-dehydro-3-deoxy-L-fuconate 4-dehydrogenase, gene not recorded
8. 2,4-didehydro-3-deoxy-L-rhamnonate + H2O => pyruvate + (S)-lactate + H+ (EC 3.7.1.26)
   enzyme: L-2,4-diketo-3-deoxyrhamnonate hydrolase, gene not recorded
   enzyme: L-2,4-diketo-3-deoxyrhamnoate hydrolase [Sphingomonas sp. SKA58], encoded by lra6

Genes (2): fucU, lra6

This is the pathway L-fucose degradation III

Identifier: PWY-8318
Pathway class: L-Fucose Degradation
Expected taxonomic range: Bacteria
